Pathway figure: Regulation of Th9-Type Pulmonary Immune Responses. A New Role for COX-2
Paper: Regulation of Th9-Type Pulmonary Immune Responses. A New Role for COX-2. Joshua A. Boyce, et al. Am J Respir Crit Care Med. 2013 Apr 15;187(8):785-786. PMC3707373, F1
Text mining of the figure suggests these Homo sapiens genes: CD4, IL25, IL17RB

Caption: Naive CD4 cells differentiate into Th9 cells when activated in the presence of TGF-β and IL-4. (A) Th9 cells produce IL-9. (B) IL-25, signaling through its heterodimeric receptor consisting of IL-17 receptor type A (IL-17RA) and IL-17RB, augments IL-9 production by Th9 cells. (C) Prostaglandin D2 (PGD2) and PGE2 produced by the COX-2 pathway of arachidonic acid metabolism inhibit expression of IL-17RB, thus preventing the IL-25–driven augmentation of IL-9 protein expression by Th9 cells. COX = cyclooxygenase; TGF-β = transforming growth factor β.
